Pathway figure: In the canonical TGFB signalling pathway, ligands signal through type I and II transmembrane protein kinase receptors
Paper: IKKα, a critical regulator of epidermal differentiation and a suppressor of skin cancer. Pascal Descargues, et al. EMBO J. 2008 Oct 22;27(20):2639-2647. PMC2556095, Figure 6
Automatic matches of the figure's words to Homo sapiens gene names (unchecked): TGFB1, SMAD2, SMAD3, SMAD7, SMAD4, TF, IRF6, OVOL1

Caption: (A) In the canonical TGFβ signalling pathway, ligands signal through type I and II transmembrane protein kinase receptors. After TGFβ binding, type II receptor recruits and phosphorylates type I receptor, which in turn activates R-Smads. Phosphorylated R-Smads oligomerize with the co-Smad Smad4 and accumulate in the nucleus where they interact with DNA and transcription factors to regulate the expression of target genes. (B) During epidermal terminal differentiation, TGFβ1 stimulation of keratinocytes induces the formation of a complex between activated Smad2/3 and IKKα. This complex accumulates in keratinocyte nuclei independently of the presence of Smad4 and controls the transcriptional activation of Mad1 and Ovol1 probably with the cooperation of other transcription factors such as IRF6. The Smad4-independent TGFβ–Smad2/3–IKKα axis is required for cell cycle exit and induction of terminal differentiation of keratinocytes.
